Organism: Homo sapiens
Source: UniProt family, subfamily

Members (8):
CSF1R, FLT1, FLT3, FLT4, KDR, KIT, PDGFRA, PDGFRB

Category: CSF-1/PDGF receptor